Ubiquinone biosynthesis in Xanthomonas oryzae pv. oryzae (strain KACC10331 / KXO85)

Class: Cofactor biosynthesis

Member: 3-demethoxyubiquinol 3-hydroxylase, gene coq7 (XOO4154), UniProt Q5GV65, EC 1.14.99.60
  a 5-methoxy-2-methyl-3-(all-trans-polyprenyl)benzene-1,4-diol + AH2 + O2 = a 3-demethylubiquinol + A + H2O [RHEA:50908]
  Cofactors: Fe cation
  Location: Cell membrane; Peripheral membrane protein
  Evidence for the pathway: by sequence model
Member: 4-hydroxybenzoate octaprenyltransferase, gene ubiA (XOO0453), UniProt Q5H5R3, EC 2.5.1.39
  all-trans-octaprenyl diphosphate + 4-hydroxybenzoate = 4-hydroxy-3-(all-trans-octaprenyl)benzoate + diphosphate [RHEA:27782]
  Cofactors: Mg(2+)
  Location: Cell inner membrane; Multi-pass membrane protein
  Evidence for the pathway: by sequence model
Member: Ubiquinone biosynthesis O-methyltransferase, gene ubiG (XOO2702), UniProt Q5GZB5, EC 2.1.1.222, 2.1.1.64
  a 3-demethylubiquinol + S-adenosyl-L-methionine = a ubiquinol + S-adenosyl-L-homocysteine + H(+) [RHEA:44380]
  a 3-(all-trans-polyprenyl)benzene-1,2-diol + S-adenosyl-L-methionine = a 2-methoxy-6-(all-trans-polyprenyl)phenol + S-adenosyl-L-homocysteine + H(+) [RHEA:31411]
  Evidence for the pathway: by sequence model
Regulator: Probable protein kinase UbiB, gene ubiB (XOO0350), UniProt Q5H616, EC 2.7.-.-
  Location: Cell inner membrane; Multi-pass membrane protein
  Function: Is probably a protein kinase regulator of UbiI activity which is involved in aerobic coenzyme Q (ubiquinone) biosynthesis.
